Target: CHEBI:166824+CHEBI:53000+HLA-DMA+HLA-DOB
Organism: Homo sapiens
Identifier: complex of CHEBI:166824_CHEBI:53000_P13765_P28067

Regulation collected from pathway and interaction resources:
1. LAG3 (Lymphocyte activation gene 3 protein) inhibits CHEBI:166824+CHEBI:53000+HLA-DMA+HLA-DOB [SIGNOR; PMID 35413245]